Organism: Homo sapiens
Source: CellChatDB complex, pathway

Members (6):
- AXL, MERTK, TUB, TULP1, TULP2, TYRO3

Category: TULP